A KEGG ortholog group

Functional classification
  KEGG Orthology (KO) > Brite Hierarchies > Protein families: signaling and cellular processes > Secretion system
  Secretion system > Chaperone-usher system > Mat/Ecp fimbriae assembly protein

The ortholog described above: Mat/Ecp fimbriae adhesin
KEGG ortholog K21967
Symbol: ecpD, matE

Genes in model organisms
  Escherichia coli K-12 MG1655: ecpD

References
  Lehti TA et al. Mat fimbriae promote biofilm formation by meningitis-associated Escherichia coli. Microbiology 156:2408-17 (2010) PMID:20522494
